RHEA:81431: dimethyl sulfide + AH2 = methane + methanethiol + A

Left side:
- dimethyl sulfide: CHEBI:17437; formula C2H6S, charge 0; SMILES CSC
- AH2 [hydrogen donor]: CHEBI:17499; formula H2R, charge 0; SMILES [H]*[H]
Right side:
- methane: CHEBI:16183; formula CH4, charge 0; SMILES C
- methanethiol: CHEBI:16007; formula CH4S, charge 0; SMILES CS
- A [hydrogen acceptor]: CHEBI:13193; formula R, charge 0; SMILES *
Reaction SMILES (left to right): CSC.[H]*[H]>>[H]C([H])([H])[H].CS.*
Status: approved, chemically balanced.

Enzymes curated in Swiss-Prot (3 proteins, 1 organisms):
- Rhodospirillum rubrum (strain ATCC 11170 / ATH 1.1.1 / DSM 467 / LMG 4362 / NCIMB 8255 / S1): marH, Methylthio-alkane reductase iron protein (Q2RW96; physiological direction left-to-right; experimental; PMID:32855335); marD, Methylthio-alkane reductase catalytic subunit alpha (Q2RW97; physiological direction left-to-right; experimental; PMID:32855335); marK, Methylthio-alkane reductase catalytic subunit beta (Q2RW98; physiological direction left-to-right; experimental; PMID:32855335)

Literature: PMID:32855335
